Reaction: uracil + a DNA containing an apurinic/apyrimidinic site = a uracil in DNA + H2O
Not balanced or not checked.
Compounds:
- uracil (MNXM1368456; chebi:17568), C4H4N2O2, charge 0, SMILES O=C1C=CNC(=O)N1
- a DNA containing an apurinic/apyrimidinic site (MNXM738920; metacycM:DNA-containing-abasic-Sites), C15H22O20P4*4, charge -4, SMILES [*]OP(=O)([O-])OC[C@H]1O[C@@H]([*])C[C@@H]1OP(=O)([O-])OC[C@H]1O[C@@H](O)C[C@@H]1OP(=O)([O-])OC[C@H]1O[C@@H]([*])C[C@@H]1OP(=O)([O-])O[*]
- a uracil in DNA (MNXM726996; metacycM:DNA-with-Uracils), C9H10N2O11P2*2, charge -2, SMILES [*]OP(=O)([O-])OC[C@H]1O[C@@H](N2C=CC(=O)NC2=O)C[C@@H]1OP(=O)([O-])O[*]
- H2O (WATER; mnx:WATER), H2O, charge 0, SMILES [H]O[H]

The same reaction in each source database:
- MetaCyc: a uracil in DNA + H2O => a DNA containing an apurinic/apyrimidinic site + uracil

Names: uracil-DNA glycosylase
EC numbers: 3.2.2.27 (uracil-DNA glycosylase)
Source identifiers: MetaCyc RXN0-2584
MetaNetX MNXR123144
